MNXR145353: L amino acid ligase Thr Leu

Reaction: L-leucine (MNXM1106761) + L-threonine (MNXM142) + ATP (MNXM3) = ADP (MNXM40333) + Thr Leu (MNXM732637) + phosphate (MNXM9)
Not balanced or not checked.
Compounds:
- L-leucine (MNXM1106761; chebi:57427), C6H13NO2, charge 0, SMILES CC(C)C[C@H]([NH3+])C(=O)[O-]
- L-threonine (MNXM142; chebi:57926), C4H9NO3, charge 0, SMILES C[C@@H](O)[C@H]([NH3+])C(=O)[O-]
- ATP (MNXM3; chebi:30616), C10H12N5O13P3, charge -4, SMILES NC1=NC=NC2=C1N=CN2[C@@H]1O[C@H](COP(=O)([O-])OP(=O)([O-])OP(=O)([O-])[O-])[C@@H](O)[C@H]1O
- ADP (MNXM40333; chebi:456216), C10H12N5O10P2, charge -3, SMILES NC1=NC=NC2=C1N=CN2[C@@H]1O[C@H](COP(=O)([O-])OP(=O)([O-])[O-])[C@@H](O)[C@H]1O
- Thr Leu (MNXM732637; biggM:thr_L_leu__L)
- phosphate (MNXM9; chebi:43474), HO4P, charge -2, SMILES [H]OP(=O)([O-])[O-]

The same reaction in each source database:
- BiGG LAAL16 (L amino acid ligase Thr Leu): ADP C10H12N5O10P2 + H+ + Phosphate + Thr Leu C10H20N2O4 = ATP C10H12N5O13P3 + L-Leucine + L-Threonine
